Organism: Rattus norvegicus
Source: CORUM 5.0

Subunits:
1. Fkbp1a
2. Ryr1

Complex: Fkbp1a-Ryr1 complex